Organism: Homo sapiens

Causal relations, from stimulus to outcome:
ABCC8 (ATP-binding cassette sub-family C member 8) is a component of KATP channel (complex).
  Evidence (PMID 28842488; Homo sapiens): ATP-sensitive K+ (KATP) channels, found throughout the body, are generated as octameric complexes consisting of four pore-forming Kir6.1 or Kir6.2 subunits with four regulatory sulfonylurea receptor (SUR1 or SUR2) subunits.

α-D-glucose (small molecule) [extracellular] up-regulates the quantity of GIP [extracellular].
  Evidence (PMID 31693916; Homo sapiens, pancreatic beta cell): GIP and GLP-1 were classified as incretin1 hormones since they are secreted in response to glucose ingestion and augment glucose-induced insulin secretion

α-D-glucose (small molecule) [extracellular] up-regulates the quantity of GCG [extracellular].
  Evidence (PMID 31693916; Homo sapiens, pancreatic beta cell): GIP and GLP-1 were classified as incretin1 hormones since they are secreted in response to glucose ingestion and augment glucose-induced insulin secretion

α-D-glucose (small molecule) [extracellular] up-regulates Glycolysis (phenotype).
  Evidence (PMID 23680095; Homo sapiens): Glycolysis is a cytoplasmic non-oxidative reaction for glucose degradation that is composed of 9 pro cesses. A non-specific HK enzyme by using ATP phosphorylates glucose following entrance to the cell and converts it to G6P.

GCG (Pro-glucagon) [extracellular] up-regulates the activity of GLP1R [receptor] by binding.
  Evidence (PMID 35065096; Homo sapiens, pancreatic beta cell): GLP-1 and GIP exert their physiological actions via stimulation of the two G protein-coupled receptors (GPCRs): the GLP-1 receptor (GLP-1R) and the GIP receptor (GIPR), respectively.

INS (Insulin) [extracellular] up-regulates the activity of INSR [receptor] by binding.
  Evidence (PMID 16956584; Cricetulus griseus): Insulin binds to the alpha subunit of the insulin receptor (IR) on the cell surface.

INS [extracellular] down-regulates the activity of FOXO1 [nuclear factor] (indirect).
  Evidence (PMID 10358076; Homo sapiens): Insulin disrupts irs-dependent transactivation by fkhr, and phosphorylation of ser-256 by pkb is necessary and sufficient to mediate this effect.

GIP (Gastric inhibitory polypeptide) [extracellular] up-regulates the activity of GIPR [receptor] by binding.
  Evidence (PMID 35065096; Homo sapiens, pancreatic beta cell): GLP-1 and GIP exert their physiological actions via stimulation of the two G protein-coupled receptors (GPCRs): the GLP-1 receptor (GLP-1R) and the GIP receptor (GIPR), respectively.

INSR (Insulin receptor) [receptor] up-regulates IRS2 by binding.
  Evidence (PMID 7629118; Chlorocebus aethiops): Tyrosine phosphorylation of insulin receptor substrate-1 in vivo depends upon the presence of its pleckstrin homology region.

GLP1R (Glucagon-like peptide 1 receptor) [receptor] up-regulates the activity of GNAS by binding.
  Evidence (PMID 35065096; Homo sapiens, pancreatic beta cell): The GPCRs are allocated in five families where the GLP-1R and GIPR are found within the secretin family, also classified as class B [31,32]. Upon stimulation by an extracellular stimuli (ligand), GPCRs undergo conformational changes, and triggers downstream intracellular signals by coupling with G proteins (or other intracellular proteins such as arrestins), causing a wide range of both physiological and pathological processes.To stimulate insulin secretion, and in the presence of elevated blood glucose concentrations, GLP-1R activation in pancreatic beta cells promote recruitment and activation of Gαs protein leading to adenylate cyclase-mediated cAMP production, elevation of Ca2+, and ERK1/2 phosphorylation (Fig. 3)

GIPR (Gastric inhibitory polypeptide receptor) [receptor] up-regulates the activity of GNAS by binding.
  Evidence (PMID 35065096; Homo sapiens, pancreatic beta cell): The GPCRs are allocated in five families where the GLP-1R and GIPR are found within the secretin family, also classified as class B [31,32]. Upon stimulation by an extracellular stimuli (ligand), GPCRs undergo conformational changes, and triggers downstream intracellular signals by coupling with G proteins (or other intracellular proteins such as arrestins), causing a wide range of both physiological and pathological processes.To stimulate insulin secretion, and in the presence of elevated blood glucose concentrations, GLP-1R activation in pancreatic beta cells promote recruitment and activation of Gαs protein leading to adenylate cyclase-mediated cAMP production, elevation of Ca2+, and ERK1/2 phosphorylation (Fig. 3)

FOXO1 (Forkhead box protein O1) [nuclear factor] represses the expression of PDHX by transcriptional regulation.
  Evidence (PMID 12488434; Homo sapiens): Our genetic analysis indicates that Foxo1 is an effector of Irs2 signaling in pancreatic β cells. Foxo1 inactivation leads to increased Pdx1 expression and β cell proliferation. Since Foxo1 is expressed in a subset of cells embedded within pancreatic ducts, we propose that, in quiescent duct-associated cells that are not committed to a β cell fate, Foxo1 acts as a transcriptional brake on Pdx1. We propose the following mechanism of Foxo1 regulation: small quantities of insulin are released in the pancreatic duct (31), where they activate signaling (32) in the Foxo1-positive duct cell subset, leading to Foxo1 nuclear exclusion and Pdx1 expression.

PDHX (Pyruvate dehydrogenase protein X component, mitochondrial) increases the expression of INS [extracellular] by transcriptional regulation (indirect).
  Evidence (PMID 12783165; Homo sapiens, glucagonoma cell): In glucagonoma cells transduced with a Pdx1-encoding lentiviral vector, insulin gene expression was induced while glucagon mRNA levels were reduced by 50 to 60%.

GNAS (Guanine nucleotide-binding protein G(s) subunit alpha isoforms short) up-regulates the activity of Adenylate_cyclase (protein family) by binding.
  Evidence (PMID 17652154; Homo sapiens): Because adenylyl cyclases are directly activated by G(s)alpha and the carboxyl termini of the various Galpha proteins determine their receptor coupling specificity, we proposed a set of chimeric G(s)alpha where the COOH-terminal five amino acids are replaced by those of other Galpha proteins and used these to dissect the potential Galpha linked to a given GPCR

IRS2 (Insulin receptor substrate 2) up-regulates the activity of PI3K (complex) by binding.
  Evidence (PMID 24811175; Mus musculus, mammary gland tumor cell): Insulin receptor substrate 1 (IRS-1) and IRS-2 are cytoplasmic adaptor proteins that mediate the activation of signaling pathways in response to ligand stimulation of upstream cell surface receptors. Despite sharing a high level of homology and the ability to activate PI3K, only Irs-2 positively regulates aerobic glycolysis in mammary tumor cells.

PI3K (complex: PIK3R1, PIK3CA) up-regulates Proliferation (phenotype) (indirect).
  Evidence (PMID 19436055; Homo sapiens, monocyte, skeletal muscle): Low pM concentrations of GM-CSF mediate βc Ser585 phosphorylation, leading to 14-3-3 binding, PI-3 kinase activation, and hemopoietic cell survival, whereas at concentrations of 10 pM or more, GM-CSF mediates βc Tyr577 phosphorylation, Shc recruitment, and PI-3 kinase activation, thereby promoting both survival and proliferation.

PI3K (complex) up-regulates the activity of AKT (protein family) by phosphorylation.
  Evidence (PMID 15526160; Homo sapiens): C-Kit promotes survival via PI3-kinase-dependent activation of Akt and phosphorylation of Bad, a pro-apoptotic molecule, at S136 in vivo.

Adenylate_cyclase (protein family: ADCY6, ADCY3, ADCY9, ADCY5, ADCY8, ADCY7, ADCY2, ADCY1, ADCY4, ADCY10) up-regulates the quantity of 3',5'-cyclic AMP (small molecule) by chemical modification.
  Evidence (PMID 11376933; Homo sapiens): To date, ten different mammalian isoforms of adenylyl cyclase (AC) have been cloned and characterized. Each isoform has its own distinct tissue distribution and regulatory properties, providing possibilities for different cells to respond diversely to similar stimuli. The product of the enzymatic reaction catalyzed by ACs, cyclic AMP (cAMP) has been shown to play a crucial role for a variety of fundamental physiological cell functions ranging from cell growth and differentiation, to transcriptional regulation and apoptosis.

3',5'-cyclic AMP (small molecule) up-regulates the activity of PKA (protein family) by chemical activation.
  Evidence (PMID 26687711; Homo sapiens): Inactive PKA exists as a holoenzyme, comprised of two regulatory (R) subunits and two catalytic subunits . In the presence of cAMP, the holoenzyme becomes active by binding two cAMP molecules cooperatively to each R subunit, resulting in a conformational change in the R subunits, thus releasing the two C subunits to phosphorylate downstream targets

3',5'-cyclic AMP (small molecule) up-regulates the activity of RAPGEF4 by binding.
  Evidence (PMID 24843404; Homo sapiens, pancreatic beta cell): Both GIP and GLP‐1 exert their insulinotropic effects by binding to GIP and GLP‐1 receptors expressed on pancreatic β cells. Incretin‐bound receptors increase intracellular cAMP levels thereby activating protein kinase A (PKA)65 and exchange protein activated by cAMP2 (EPAC2)/cAMP‐guanine nucleotide exchange factor (GEF) II

AKT (protein family: AKT1, AKT2, AKT3) down-regulates the activity of FOXO1 [nuclear factor] by phosphorylation at Ser256 (SPRRRAAsMDNNSKF).
  Evidence (PMID 10377430; in vitro, CV-1 cell): Here we show that the activation of phosphatidylinositol 3 (PI3) kinase by extracellular growth factors induces phosphorylation, nuclear export, and transcriptional inactivation of FKHR1, a member of the FKHR subclass of the forkhead family of transcription factors. Protein kinase B (PKB)/Akt, a key mediator of PI3 kinase signal transduction, phosphorylated recombinant FKHR1 in vitro at threonine-24 and serine-253. Mutants FKHR1(T24A), FKHR1(S253A), and FKHR1(T24A/S253A) were resistant to both PKB/Akt-mediated phosphorylation and PI3 kinase-stimulated nuclear export. These results indicate that phosphorylation by PKB/Akt negatively regulates FKHR1 by promoting export from the nucleus.

AKT (protein family) up-regulates Proliferation (phenotype) (indirect).
  Evidence (PMID 16982699; Mus musculus): Protein kinase B (PKB/Akt) is an important modulator of insulin signaling, cell proliferation, and survival. Using small interfering RNA duplexes in nontransformed mammalian cells, we show that only Akt1 is essential for cell proliferation

AKT (protein family) down-regulates RAF1 by phosphorylation.
  Evidence (PMID 14967450; Homo sapiens): Akt negatively regulates the raf and gsk-3 kinases and the cell cycle regulatory transcription factor fkhr.

RAF1 (RAF proto-oncogene serine/threonine-protein kinase) up-regulates the activity of MEK1/2 (protein family) by phosphorylation.
  Evidence (PMID 11018021; Homo sapiens, ovary): The best characterized Raf substrates are MEK1 and MEK2. The activation of MEK1/2 by Raf is required to mediate many of the cellular responses to Raf activation, suggesting that MEK1/2 are the dominant Raf effector proteins.

RAPGEF4 (Rap guanine nucleotide exchange factor 4) up-regulates the quantity of INS [extracellular] by relocalization.
  Evidence (PMID 24843404; Homo sapiens, pancreatic beta cell): Activation of EPAC2 has recently been shown to increase the density of insulin‐containing granules near the plasma membrane, facilitating insulin secretion from the β cells

RAPGEF4 up-regulates the quantity of ABCC8 by binding.
  Evidence (PMID 21478675; Homo sapiens): The SUR1 subunit of KATP channels recruits Epac2 to the plasma membrane where a signaling complex comprised of Epac2, Rap1 and PLC-ε is formed. Rap1 is activated by Epac2, and the activated form of Rap1 binds to and activates PLC-ε.

RAPGEF4 up-regulates the quantity of RAP1A by binding.
  Evidence (PMID 21478675; Homo sapiens, pancreatic beta cell): The SUR1 subunit of KATP channels recruits Epac2 to the plasma membrane where a signaling complex comprised of Epac2, Rap1 and PLC-ε is formed. Rap1 is activated by Epac2, and the activated form of Rap1 binds to and activates PLC-ε.

PKA (protein family: PRKACA, PRKACG, PRKACB) down-regulates the activity of ABCC8 by phosphorylation.
  Evidence (PMID 35065096; Homo sapiens, pancreatic beta cell): Activated PKA and EPAC enhance insulin granular exocytosis by insulin granular priming and phosphorylates sulfonylurea receptor (SUR1) KATP channel subunit and thereby closes KATP-channels in the plasma membrane [13,43,82], leading to membrane depolarization, and opening of the voltage gated Ca2+-channels. This leads to an increased influx of extracellular Ca2+, which triggers fusion of intracellular insulin-containing granules with the plasma membrane and thereby insulin secretion.

PKA (protein family) up-regulates the activity of mTORC2 (complex) by phosphorylation.
  Evidence (PMID 35065096; Homo sapiens, pancreatic beta cell): Additionally, PKA activates transducer of regulated CREB (TORC2) and cAMP response element-binding protein (CREB), which leads to beta cell proliferation through CREB- and TORC2-mediated IRS2 gene expression

PKA (protein family) up-regulates the activity of SLC8B1 by phosphorylation at Ser258 (YQRQRRGsLFCPMPV).
  Evidence (PMID 36476859; Phosphosite is derived from the graphical abstract): However, the PDE2-inhibitory effect is eliminated when the mitochondrial S258A NCLX mutant that mimics a non-PKA phosphorylated state of NCLX is expressed. Altogether, our findings indicate that NCLX is regulated by the mitochondrial PDE2A2 form. We show that caffeine, by inhibiting PDE2, enhances PKA phosphorylation leading to mitochondrial NCLX activation, thereby reducing neuronal excitotoxicity and enhancing learning in mice.  Moreover, PDE2 acts by diminishing mitochondrial cAMP, thus promoting NCLX phosphorylation at its PKA site.

PKA (protein family) up-regulates the activity of CREB1 [nuclear factor] by phosphorylation at Ser119 (EILSRRPsYRKILND).
  Evidence (PMID 8386317; Homo sapiens): CREB is phosphorylated on Ser133 by PKA (protein kinase A), promoting the recruitment of the co-activator proteins CBP (CREB-binding protein) and p300; this has been proposed to increase the transcription of CREB-dependent genes.

PKA (protein family) down-regulates the activity of SLC2A2 [receptor] by phosphorylation at Ser491 (VPETKGKsFEEIAAE).
  Evidence (PMID 8626492; Chlorocebus aethiops): GLUT2 is rapidly phosphorylated by protein kinase A following activation of adenylyl cyclase by forskolin. serines 489 and 501/503 and threonine 510 in the carboxyl-terminal tail of the transporter are the in vitro and in vivo sites of phosphorylation. Stimulation of GLUT2 phosphorylation in beta cells reduces the initial rate of 3-O-methyl glucose uptake by approximately 48% but does not change the Michaelis constant. a consequence of GLUT2 phosphorylation is a reduction of its catalytic activity.

SLC2A2 (Solute carrier family 2, facilitated glucose transporter member 2) [receptor] up-regulates the quantity of α-D-glucose (small molecule) [extracellular] by relocalization.
  Evidence (PMID 25421524; Homo sapiens): The glucose transporter isoform GLUT2 is expressed in liver, intestine, kidney and pancreatic islet beta cells, as well as in the central nervous system, in neurons, astrocytes and tanycytes. Physiological studies of genetically modified mice have revealed a role for GLUT2 in several regulatory mechanisms. In pancreatic beta cells, GLUT2 is required for glucose-stimulated insulin secretion.

RAP1A (Ras-related protein Rap-1A) up-regulates the quantity of PLCE1 by binding.
  Evidence (PMID 21478675; Homo sapiens, pancreatic beta cell): The SUR1 subunit of KATP channels recruits Epac2 to the plasma membrane where a signaling complex comprised of Epac2, Rap1 and PLC-ε is formed. Rap1 is activated by Epac2, and the activated form of Rap1 binds to and activates PLC-ε.

SLC8B1 (Mitochondrial sodium/calcium exchanger protein) up-regulates the quantity of calcium(2+) (small molecule) by relocalization.
  Evidence (PMID 23056385): This study focuses on NCLX, the recently discovered mitochondrial Na(+)/Ca(2+) exchanger that is linked to Ca(2+) signalling in MIN6 and primary β cells. Suppression either of NCLX expression, using a siRNA construct (siNCLX) or of its activity, by a dominant negative construct (dnNCLX), enhanced mitochondrial Ca(2+) influx and blocked efflux induced by glucose or by cell depolarization.

mTORC2 (complex: MTOR, EEF1A1, PRR5, RICTOR, DEPTOR, MLST8) increases the expression of IRS2 by transcriptional regulation.
  Evidence (PMID 35065096; Homo sapiens, pancreatic beta cell): Additionally, PKA activates transducer of regulated CREB (TORC2) and cAMP response element-binding protein (CREB), which leads to beta cell proliferation through CREB- and TORC2-mediated IRS2 gene expression

MEK1/2 (protein family: MAP2K2, MAP2K1) up-regulates ERK1/2 (protein family) by phosphorylation.
  Evidence (PMID 11971971; Homo sapiens): Mapk1 is phosphorylated by map2k1/mek1 and map2k2/mek2 on thr-185 and tyr-187 in response to external stimuli like insulin or ngf. Both phosphorylations are required for activity.

CREB1 (Cyclic AMP-responsive element-binding protein 1) [nuclear factor] increases the expression of IRS2 by transcriptional regulation.
  Evidence (PMID 12842910; Homo sapiens, pancreatic beta cell): Taken together, these results indicate that the IRS2 gene is a direct target for CREB action in vivo

CREB1 [nuclear factor] increases the expression of BCL2 by transcriptional regulation (indirect).
  Evidence (PMID 8816467; Homo sapiens, B-lymphocyte, RAMOS cell): Induction of bcl-2 expression by phosphorylated CREB proteins during B-cell activation and rescue from apoptosis

calcium(2+) (small molecule) up-regulates the quantity of INS [extracellular] by relocalization.
  Evidence (PMID 24843404; Homo sapiens, pancreatic beta cell): The increased Ca2+ concentrations eventually trigger fusion of insulin‐containing granules with the plasma membrane and insulin secretion from the β cells. Increased Ca2+ levels also promote transcription of the proinsulin gene, thereby increasing the insulin content of the β cell. Activation of EPAC2 has been shown to increase the density of insulin‐containing granules near the plasma membrane to potentiate insulin secretion from the β cell.

BCL2 (Apoptosis regulator Bcl-2) down-regulates Apoptosis (phenotype) (indirect).
  Evidence (PMID 1286168; Homo sapiens): Bcl-2 functions to inhibit apoptosis in a variety of in vitro and in vivo experiments, suggesting interference with a central mechanism of apoptosis

PLCE1 (1-phosphatidylinositol 4,5-bisphosphate phosphodiesterase epsilon-1) up-regulates 1,2-diacyl-sn-glycerol (small molecule) by chemical modification.
  Evidence (PMID 17251915; Homo sapiens): Typically galfas stimulates adenylyl cyclase and increases levels of cyclic amp (camp), whereas galfai inhibits adenylyl cyclase and lowers camp levels, and members of the galfaq family bind to and activate phospholipase c (plc), which cleaves phosphatidylinositol bisphosphate (pip2) into diacylglycerol and inositol triphosphate (ip3). The gbeta subunits and ggamma subunits function as a dimer to activate many molecules, including phospholipases, ion channels and lipid kinases.

KATP channel (complex: ABCC9, ABCC8, KCNJ11, KCNJ8) down-regulates the quantity of calcium(2+) (small molecule) by relocalization (indirect).
  Evidence (PMID 35065096; Homo sapiens, pancreatic beta cell): Activated PKA and EPAC enhance insulin granular exocytosis by insulin granular priming and phosphorylates sulfonylurea receptor (SUR1) KATP channel subunit and thereby closes KATP-channels in the plasma membrane [13,43,82], leading to membrane depolarization, and opening of the voltage gated Ca2+-channels. This leads to an increased influx of extracellular Ca2+, which triggers fusion of intracellular insulin-containing granules with the plasma membrane and thereby insulin secretion.

ERK1/2 (protein family: MAPK3, MAPK1) up-regulates Proliferation (phenotype) (indirect).
  Evidence (PMID 19819937; Homo sapiens): In addition to the JAK2–STAT5 pathway, the Ras GTPase–extracellular signal-regulated kinase (Ras–ERK) pathway has also been implicated in signaling of IL-5 and is important for IL-5-dependent cell survival, proliferation and differentiation of eosinophils.

1,2-diacyl-sn-glycerol (small molecule) up-regulates calcium(2+) (small molecule) (indirect).
  Evidence (PMID 18593525; Homo sapiens): Dag and ip3 initiate further signal transduction pathways through activation of protein kinase c (pkc) and intracellular calcium release.

Genes: ABCC8, ABCC9, ADCY1, ADCY10, ADCY2, ADCY3, ADCY4, ADCY5, ADCY6, ADCY7, ADCY8, ADCY9, AKT1, AKT2, AKT3, BCL2, CREB1, DEPTOR, EEF1A1, FOXO1, GCG, GIP, GIPR, GLP1R, GNAS, INS, INSR, IRS2, KCNJ11, KCNJ8, MAP2K1, MAP2K2, MAPK1, MAPK3, MLST8, MTOR, PDHX, PIK3CA, PIK3R1, PLCE1, PRKACA, PRKACB, PRKACG, PRR5, RAF1, RAP1A, RAPGEF4, RICTOR, SLC2A2, SLC8B1

Pathway: GLP-1 and GIP receptor signaling in PDAC
SIGNOR pathway: SIGNOR-GIP